Pathway: gluconeogenesis
Organism: Anaeromyxobacter dehalogenans (strain 2CP-C)

Class: Carbohydrate biosynthesis

Member: Phosphoenolpyruvate carboxykinase [GTP], gene pckG (Adeh_3676), UniProt Q2IFT1, EC 4.1.1.32
  oxaloacetate + GTP = phosphoenolpyruvate + GDP + CO2 [RHEA:10388]
  Cofactors: Mn(2+)
  Location: Cytoplasm
  Function: Catalyzes the conversion of oxaloacetate (OAA) to phosphoenolpyruvate (PEP), the rate-limiting step in the metabolic pathway that produces glucose from lactate and other precursors derived from the citric acid cycle.
  Evidence for the pathway: by sequence model
Member: Glucose-6-phosphate isomerase, gene pgi (Adeh_3080), UniProt Q2IE39, EC 5.3.1.9
  alpha-D-glucose 6-phosphate = beta-D-fructose 6-phosphate [RHEA:11816]
  Location: Cytoplasm
  Evidence for the pathway: by sequence model
